Organism: Homo sapiens

Subunits:
TATA box-binding protein-associated factor RNA polymerase I subunit A (TAF1A, UniProt Q15573). Component of the transcription factor SL1/TIF-IB complex, which is involved in the assembly of the PIC (preinitiation complex) during RNA polymerase I-dependent transcription. The rate of PIC formation probably is primarily dependent on the rate of association of SL1/TIF-IB with the rDNA promoter. SL1/TIF-IB is involved in stabilization of nucleolar transcription factor 1/UBTF on rDNA. Formation of SL1/TIF-IB excludes the association of TBP with TFIID subunits.
TATA box-binding protein-associated factor RNA polymerase I subunit B (TAF1B, UniProt Q53T94). Component of RNA polymerase I core factor complex that acts as a GTF2B/TFIIB-like factor and plays a key role in multiple steps during trancription initiation such as preinitiation complex (PIC) assembly and postpolymerase recruitment events in polymerase I (Pol I) transcription. Binds rDNA promoters and plays a role in Pol I recruitment as a component of the SL1/TIF-IB complex and, possibly, directly through its interaction with RRN3.
TATA box-binding protein-associated factor RNA polymerase I subunit C (TAF1C, UniProt Q15572). Component of the transcription factor SL1/TIF-IB complex, which is involved in the assembly of the PIC (preinitiation complex) during RNA polymerase I-dependent transcription. The rate of PIC formation probably is primarily dependent on the rate of association of SL1/TIF-IB with the rDNA promoter. SL1/TIF-IB is involved in stabilization of nucleolar transcription factor 1/UBTF on rDNA. Formation of SL1/TIF-IB excludes the association of TBP with TFIID subunits. Recruits RNA polymerase I to the rRNA gene promoter via interaction with RRN3.
TATA-box-binding protein (TBP, UniProt P20226). General transcription factor that functions at the core of the DNA-binding multiprotein factor TFIID. Binding of TFIID to the TATA box is the initial transcriptional step of the pre-initiation complex (PIC), playing a role in the activation of eukaryotic genes transcribed by RNA polymerase II. Component of the transcription factor SL1/TIF-IB complex, which is involved in the assembly of the PIC (preinitiation complex) during RNA polymerase I-dependent transcription. The rate of PIC formation probably is primarily dependent on the rate of association of SL1 with the rDNA promoter. SL1 is involved in stabilization of nucleolar transcription factor 1/UBTF on rDNA.

Enzyme or complex: TBP-TAF complex